Curated chemical-gene interactions, Comparative Toxicogenomics Database
Organism: Mus musculus

Interactions in context:
- the compound inhibits the reaction [Soman results in decreased activity of ACHE protein] (PMID 28078916)
- the compound inhibits the reaction [tabun results in decreased activity of ACHE protein] (PMID 28078916)

Effects on cell and tissue processes:
- the compound affects creatinine metabolic process, in Serum (PMID 28078916)
- [the compound affects creatinine metabolic process] which results in decreased abundance of Creatinine, in Serum (PMID 28078916)
- the compound affects lipid catabolic process, in Liver (PMID 28078916)
- the compound affects lipid catabolic process, in Brain (PMID 28078916)
- the compound affects lipid catabolic process, in Kidney (PMID 28078916)
- [the compound affects lipid catabolic process] which results in decreased abundance of Malondialdehyde, in Liver (PMID 28078916)
- [the compound affects lipid catabolic process] which results in decreased abundance of Malondialdehyde, in Brain (PMID 28078916)
- [the compound affects lipid catabolic process] which results in decreased abundance of Malondialdehyde, in Kidney (PMID 28078916)
- the compound affects urate metabolic process, in Serum (PMID 28078916)
- [the compound affects urate metabolic process] which results in decreased abundance of Uric Acid, in Serum (PMID 28078916)
- the compound affects urea metabolic process, in Serum (PMID 28078916)
- [the compound affects urea metabolic process] which results in increased abundance of Urea, in Serum (PMID 28078916)

Compound: HNK-102 (MeSH C000632706)
